Aromatic Compounds Degradation, B Ketoadipate pathway in Streptomyces albus J1074
Subsystem of Salb-GEM, a genome-scale metabolic model of Streptomyces albus J1074. It holds 2 reactions and 2 genes.
The model file names no subsystems; reactions are grouped by the subsystem or pathway that their identifiers have in BiGG, VMH, KEGG or MetaCyc, so a group may be only a fragment of its pathway.

1. 3-oxoadipate enol-lactone hydrolase (OXOAEL), EC 3.1.1.24
   5-Oxo-4,5-dihydrofuran-2-acetate + H2O <=> 3-Oxoadipate + H+  (cytoplasm)
   Genes: XNR_0508
   Note: Included by getModelFromHomology

2. vanillin dehydrogenase (VNDH), EC 1.2.1.67
   H2O + Nicotinamide adenine dinucleotide + vanillin => 2 H+ + Nicotinamide adenine dinucleotide - reduced + Vanillate  (cytoplasm)
   Genes: XNR_3881
   Note: Included by getModelFromHomology

Genes: XNR_0508, XNR_3881